carbamazepine-10,11-epoxide (Homo sapiens): relations recorded in Comparative Toxicogenomics Database

carbamazepine-10,11-epoxide is produced from carbamazepine.
carbamazepine-10,11-epoxide is used to produce Dihydroxycarbazepine.